A human disease entry

## Genes
- JUP (junction plakoglobin)

## Pathways
- Cytoskeleton in muscle cells (hsa04820)
- Cornified envelope formation (hsa04382)
- Cadherin signaling (hsa04519)

## Networks
- Cytoskeleton in muscle cells (nt06539)
- Cornified envelope formation (nt06545)
- Cadherin signaling (nt06549)

Name of this disease: Naxos disease
KEGG disease H00669
Category: Congenital malformation

Naxos disease (NXD) is characterized by cardiomyopathy, palmoplantar keratoderma, and woolly hair. Cardiac manifestation in patients with Naxos disease is arrhythmogenic right ventricular cardiomyopathy that appears by adolescence.

## Subgroups
- Carvajal syndrome

## Classification
- Human diseases in ICD-11 classification > 11 Diseases of the circulatory system > Diseases of the myocardium or cardiac chambers > BC43  Cardiomyopathy
- Pathway-based classification of diseases > Cellular processes > nt06549  Cadherin signaling
- Pathway-based classification of diseases > Cellular processes > nt06539  Cytoskeleton in muscle cells
- Pathway-based classification of diseases > Cellular processes > nt06545  Cornified envelope formation

## Cross-references
- ICD-11: BC43.6
- MeSH: C538346
- OMIM: 601214

## References
- Protonotarios N and Tsatsopoulou A. Naxos disease and Carvajal syndrome: cardiocutaneous disorders that highlight the pathogenesis and broaden the spectrum of arrhythmogenic right ventricular cardiomyopathy. Cardiovasc Pathol 13:185-94 (2004) doi:10.1016/j.carpath.2004.03.609
- McKoy G et al. Identification of a deletion in plakoglobin in arrhythmogenic right ventricular cardiomyopathy with palmoplantar keratoderma and woolly hair (Naxos disease). Lancet 355:2119-24 (2000) doi:10.1016/S0140-6736(00)02379-5
- Carvajal-Huerta L. Epidermolytic palmoplantar keratoderma with woolly hair and dilated cardiomyopathy. J Am Acad Dermatol 39:418-21 (1998) PMID:9738775
